Reaction catalysed:
- bis(myo-inositol) 1,3'-phosphate + 2 GDP-alpha-D-mannose = 2-O-(beta-D-mannosyl-(1->2)-beta-D-mannosyl)-bis(myo-inositol) 1,3'-phosphate + 2 GDP + 2 H(+)
Rhea reactions: bis(myo-inositol) 1,3'-phosphate + 2 GDP-alpha-D-mannose = 2-O-(beta-D-mannosyl-(1->2)-beta-D-mannosyl)-bis(myo-inositol) 1,3'-phosphate + 2 GDP + 2 H(+) (RHEA:59076)
Cofactors recorded on its proteins: Mg(2+) (2)

Swiss-Prot proteins (2 in 2 organisms):
- Aquifex aeolicus (strain VF5): mds (O67214)
- Thermotoga maritima (strain ATCC 43589 / DSM 3109 / JCM 10099 / NBRC 100826 / MSB8): mds (Q9WYJ4)

This is EC 2.4.1.361, GDP-mannose:di-myo-inositol-1,3'-phosphate beta-1,2-mannosyltransferase.
Other names: MDIP synthase
Class: Transferases (EC 2.-.-.-) > Glycosyltransferases (EC 2.4.-.-) > Hexosyltransferases (EC 2.4.1.-)
Comments:
- The enzyme from the hyperthermophilic bacterium Thermotoga maritima is involved in the synthesis of the solutes 2-O-(beta-D-mannosyl)-bis(myo-inositol) 1,3'-phosphate and 2-O-(beta-D-mannosyl-(1->2)-beta-D-mannosyl)-bis(myo-inositol) 1,3'-phosphate.
